GPC1 (SGD:S000003381)
GO-CAM causal activity model. Organism: Saccharomyces cerevisiae S288C.

Annotated activities:
- GPC1 has glycero-3-phosphocholine acyltransferase activity; input glycerophosphocholine [PMID 27758859]
- GPC1 has glycero-3-phosphocholine acyltransferase activity; input acetyl-CoA [PMID 27758859]
- GPC1 acts in phosphatidylcholine biosynthetic process [PMID 27758859]
Other statements:
- GPC1 (located in cell periphery) [PMID 26928762]
- GPC1 (located in endoplasmic reticulum) [PMID 26928762]